Automatic matches of the figure's words to Homo sapiens gene names (unchecked): EGFR, STAT3, MTOR, SOX2, GSK3B

Caption: Cell cycle genes and the weaknesses associated with the initiation of glioma. Cell type transition and cancer cell initiation are a succession of events within the cell-mediated by external and internal factors. The overexpression of GDNF in normal cells contributes to the activation of the STAT3 gene and cyclin-dependent kinase (Cdks) binding with cyclin and their respective phosphorylation. The binding of Cdks-cyclin promotes the activation and phosphorylation of retinoblastoma protein (Rb) that stimulates the initiation of the cell cycle and cell division via DNA transcription. In inflammation, the extracellular overexpression of growth factors activates the PI3K/AKT/mTOR pathway, which controls glycolysis by antagonizing GSK3β activity. GSK3β activation promotes glycogen synthesis to promote the accumulation of glycogen that can be used later to produce energy for cell survival and division. GSK3β inhibition causes glycolysis to promote glioma initiation and epigenetic modification. In cancer, overexpression of GDNF or the activation of GDNF family ligands also promotes Ras/Raf signaling pathways leading to ERK1/2 activation and high expression. ERK1/2 translocate in the cell nucleus and regulate SOX1 family members’ overexpression. Activation of the metabolism pathway (PI3K/AKT/mTOR) regulates oncogene expression via gene methylation and chromatin acetylation (H3K4 and H3K9).
Paper: Cancer Metabolism: The Role of Immune Cells Epigenetic Alteration in Tumorigenesis, Progression, and Metastasis of Glioma. Kouminin Kanwore, et al. Front Immunol. 2022;13:831636. PMC8980436, F3
Pathway figure: Cancer Metabolism: The Role of Immune Cells Epigenetic Alteration in Tumorigenesis, Progression, and Metastasis of Glioma
